Regulated operon: cypC
Species: Bacillus subtilis 168
Database: DBTBS 4.1

Genes
Genes Synonyms Direction Genome position Function COG ID
cypC ybdT + 229525..230778 COG2124Q

Operon evidence: Northern blotting (1.3 kb transcript); upstream and downstream genes are on the opposite strand
Reference: BSORF

Promoters

No Data

Terminator

Terminator sequence Absolute position Position from stop codon Free energy [kcal/mol] Downstream of
AAAAAGCTCTCTTCCTTTATCGAAGAGAGCTTTTTGATTACTTCT
     >>>>>>>>>       <<<<<<<<<
230787..230811
9..33
-15.6
cypC
